Transcriptional changes of type I interferon (IFN-I) signaling pathway members in the cerebellum of canine distemper virus (CDV)-infected compared to control dogs
Interferon-Stimulated Genes—Mediators of the Innate Immune Response during Canine Distemper Virus Infection. Daniela Klotz, et al. Int J Mol Sci. 2019 Apr;20(7):1620. PMC6480560, F1

Transcriptional changes of type I interferon (IFN-I) signaling pathway members in the cerebellum of canine distemper virus (CDV)-infected compared to control dogs. Left side: RNA of CDV is recognized by pattern recognition receptors (PKR, MDA5, TLR3, TLR7), which leads to the activation of transcription factors (NFκB, IRF1, IRF3, IRF5, IRF7). These transcription factors translocate into the nucleus and induce IFN-I expression. Right side: Receptor binding of IFN-I activates the JAK-STAT signaling pathway leading to the formation of STAT1/STAT2 heterodimers in the cytoplasm. These heterodimers form a complex with IRF9, termed interferon-stimulated gene factor 3 (ISGF3). In the nucleus, ISGF3 induces the transcription of interferon-stimulated genes including ISG15, MX1, MX2, PKR, IRF7, OAS1, OAS2 and OASL. IRF7 also acts in a positive feedback loop to stimulate IFN-I expression. Columns behind the gene symbols display fold changes in three different stages of CDV-infection (acute; subacute; chronic). Fold changes are shown on a logarithmic scale.

Possible Homo sapiens genes, matched automatically to the figure's text: TYK2, JAK1, IRF1, STAT1, IRF9, IRF3, STAT2, IRF5, TLR3, IRF7, TLR7, ISG15, OAS1, MX1, OAS2, MYD88, MX2, OASL, AN
